Prkcz (MGI:MGI:97602)
Organism: Mus musculus
Type: Gene Ontology causal activity model

Annotated activities:
- Prkcz acts causally upstream of or within microtubule cytoskeleton organization [PMID 15882626]
- Prkcz acts causally upstream of or within protein localization to plasma membrane (occurs in cell of skeletal muscle; primary input Prkcz) [PMID 16455755]
- Prkcz acts causally upstream of or within neuron projection extension (occurs in dorsal root ganglion; occurs in neuron) [PMID 19668197]
- Prkcz acts causally upstream of or within protein localization to plasma membrane (occurs in cell of skeletal muscle; primary input Flot1) [PMID 16455755]
- Prkcz acts causally upstream of or within microtubule cytoskeleton organization (occurs in dorsal root ganglion; occurs in neuron) [PMID 19668197]
- Prkcz acts causally upstream of or within protein phosphorylation [PMID 14730360]
- Prkcz has protein binding; input Aurka [PMID 19668197]
- Prkcz has protein kinase activity [PMID 14730360]
Other statements:
- PR:000045530 (located in apical plasma membrane (part of 8-cell stage embryo)) [PMID 22333836]
- Prkcz (located in apical cortex (part of trophectodermal cell; part of trophectoderm)) [PMID 15950600]
- Prkcz (located in apical plasma membrane (part of intestinal epithelial cell; part of intestine epithelium)) [PMID 20551175]
- Prkcz (located in axon hillock (part of neuron; part of dorsal root ganglion)) [PMID 19668197]
- Prkcz (located in bicellular tight junction (part of early embryonic cell (metazoa); part of compacted morula)) [PMID 15950600]
- Prkcz (located in bicellular tight junction (part of inner cell mass; part of early embryonic cell (metazoa))) [PMID 15950600]
- Prkcz (located in bicellular tight junction (part of keratinocyte)) [PMID 15775979]
- Prkcz (located in bicellular tight junction (part of trophectoderm; part of trophectodermal cell)) [PMID 15950600]
- Prkcz (located in cell cortex (part of inner cell mass; part of early embryonic cell (metazoa))) [PMID 15950600]
- Prkcz (located in cytoplasm (part of 2-cell stage embryo)) [PMID 10882525]
- Prkcz (located in cytoplasm (part of CNS neuron (sensu Vertebrata))) [PMID 12871585]
- Prkcz (located in cytoplasm) [PMID 14730360]
- Prkcz (located in microtubule organizing center (part of dorsal root ganglion; part of neuron)) [PMID 19668197]
- Prkcz (located in nuclear envelope (part of 4-8 cell stage embryo)) [PMID 10882525]
- Prkcz (located in nuclear matrix (part of 4-8 cell stage embryo)) [PMID 10882525]
- Prkcz (located in nucleus (part of 2-cell stage embryo)) [PMID 10882525]
- Prkcz (located in nucleus (part of 4-8 cell stage embryo)) [PMID 10882525]
- Prkcz (located in plasma membrane (part of 4-8 cell stage embryo)) [PMID 10882525]
- microtubule cytoskeleton organization (occurs in dorsal root ganglion) [PMID 19668197]
- microtubule organizing center (part of dorsal root ganglion) [PMID 19668197]
- neuron projection extension (occurs in dorsal root ganglion) [PMID 19668197]